# XylR regulon

Organism: Bacillus subtilis subsp. subtilis str. 168
Source: RegPrecise 3
Regulator type: Transcription factor
Regulation mode: repressor
Size: 5 genes in 3 operons
Method: comparative genomics reconstruction; positions are relative to the first gene's start codon

Regulated operons:
Operon xynP-xynB
  Site: AGTTAGTTTGTTTGATCAACAAACT at -320 (score 6.8)
  xynP (BSU17570): Putative H+-xyloside symporter
  xynB (BSU17580): Beta-xylosidase (EC 3.2.1.37)
Operon xylR
  Site: AGTTTGTTGTTTAAACAAACTAACT at -268 (score 6.6)
  xylR (BSU17590): Transcriptional repressor of the xylose metabolism, ROK family
Operon xylA-xylB
  Site: AGTTAGTTTGTTTAAACAACAAACT at -100 (score 6.6)
  xylA (BSU17600): Xylose isomerase (EC 5.3.1.5)
  xylB (BSU17610): Xylulose kinase (EC 2.7.1.17)

Biological process: Xylose utilization
Effector: Xylose
Regulator family: ROK
Regulator locus tag: BSU17590
Regulog: XylR - Bacillales
